Functional roles, each with the reactions it catalyses.

Ribulose bisphosphate carboxylase (EC 4.1.1.39)
  H2O + CO2 + D-Ribulose 1,5-bisphosphate <=> 2 H+ + 2 3-Phosphoglycerate (rxn00018)
Ribulose bisphosphate carboxylase large chain (EC 4.1.1.39)
  H2O + CO2 + D-Ribulose 1,5-bisphosphate <=> 2 H+ + 2 3-Phosphoglycerate (rxn00018)
Ribulose bisphosphate carboxylase small chain (EC 4.1.1.39)
  H2O + CO2 + D-Ribulose 1,5-bisphosphate <=> 2 H+ + 2 3-Phosphoglycerate (rxn00018)
Carbonic anhydrase (EC 4.2.1.1)
  H+ + H2CO3 <=> H2O + CO2 (rxn00102)
Chloride channel protein
  Cl- [outside] <=> Cl- [inside] (rxn10473)

These steps belong to the SEED subsystem CO2 uptake, carboxysome.
Class: Carbohydrates > CO2 fixation